The Proton-driven Beta-Lactam Antibiotic Translocon (P-BLT) Family (TC 3.F.3)

Transporter Classification Database family. Class 3: Primary Active Transporters; subclass 3.F: .

The Proton-driven Beta-Lactam Antibiotic Translocon (P-BLT) Family A simple molecular system to actively accumulate and degrade pollutants could be a bionanoreactor composed of a liposome or polymersome scaffold combined with energizing - (e.g., light-driven proton pump), transporting- (e.g., proton-driven transporter) and degrading modules (e.g., enzyme) (Stauffer et al. 2021). The engineering of a transport module specific for β-lactam antibiotics was developed. They had previously solved the crystal structure of a bacterial peptide transporter, which allowed them to improve the affinity for certain β-lactam antibiotics using structure-based mutagenesis combined with a bacterial uptake assay. They identified specific mutations, which enhanced the affinity of the transporter for antibiotics containing certain structural features. Screening of potential compounds allowed for the identification of a β-lactam antibiotic ligand with relatively high affinity. Transport of antibiotics was evaluated using a solid-supported membrane electrophysiology assay. Thus, Stauffer et al. 2021 have engineered a proton-driven β-lactam antibiotic translocation module.